Relations of Homo sapiens FH in PhosphoSitePlus, through Pathway Commons

FH has its phosphorylation controlled by MAPK14 [PMID 21712546, 23186163, 23312004, 24275569, 24719451, 25159151 and 4 more]; PAK4 [PMID 22424773, 25159151, 30683654]; PRKAA1 [PMID 28628081]; PRKDC [PMID 26237645].